# B-Ksr1-MEK-MAPK-14-3-3 complex

Organism: Mus musculus
Source: CORUM
Cell line: adult forebrain neurons
Purification: anti bait coimmunoprecipitation
Reference: PMID 10891492

Experiments done in RASV12 activated 293 cells and in lysates of mouse brain. B-Ksr1, (corresponding to isoform 2 in Swiss-Prot: Q61097) is a splice variant that is highly expressed in brain-derived tissues. Since the authors did not specify Mek, we used isoform Mek1.

Subunits (4):
- Ksr1 (kinase suppressor of ras 1): Kinase suppressor of Ras 1
- Map2k1 (mitogen-activated protein kinase kinase 1): Dual specificity mitogen-activated protein kinase kinase 1
- Mapk1 (mitogen-activated protein kinase 1): Mitogen-activated protein kinase 1
- Ywhaz (tyrosine 3-monooxygenase/tryptophan 5-monooxygenase activation protein, zeta polypeptide): 14-3-3 protein zeta/delta

Functions: MAPK cascade; neurogenesis; generation of neurons
